# O-Methylandrocymbine <=> N-Formyldemecolcine
KEGG reaction R08450

Equation:
O-Methylandrocymbine <=> N-Formyldemecolcine

Compounds:
- O-Methylandrocymbine (C16709, C22H27NO5)
- N-Formyldemecolcine (C16710, C22H25NO6)

Substrate-product pairs:
- O-Methylandrocymbine / N-Formyldemecolcine (RC02287)

Pathways:
- Isoquinoline alkaloid biosynthesis (map00950)
- Biosynthesis of secondary metabolites (map01110)

Comment:
- multi-step reaction
- incomplete reaction
